Organism: Homo sapiens
Category: Metabolite Pathway / Drug Action

Compounds and other labels in the diagram
Potassium

Pathway: Potassium Drug Metabolism Action Pathway (SMP0145154, PW146822)